SEED subsystem: UDP-N-acetylmuramate from Fructose-6-phosphate Biosynthesis

In this subsystem N-Acetylglucosmine is involved as a key intermediate for production of another building block for bacterial cell wall biogenesis. Almost all of the enzyme in this pathway are essential and conserved in most bacteria (with a well-known exception of Mycoplasma ssp).

================Functional variants:==================

A - main bacterial route;
A.x – one missing gene in the main bacterial route;
B - eukaryotic pathway;
C – 1.3- Chlamidiya-like (AG1PUTe instead of AG1PUT)
D - 1.2 - Staph (both versions of AG1PUT);
E - short bacterial route to UDP-N-acetylglucosamine (GA6PS,PGAM,GA1PAT,AG1PUT);

X – for incomplete and unclear patterns - some genes of pathway are present, but it’s not clear yet what a pathway is it.
-1 - none (as in Mycoplasma)

x after dot stands for a missing gene in a pathway.

Also, 1.9 or 2.9- is a pathway with missing genes (most likely a technical problem)

Literature:
Cytoplasmic steps of peptidoglycan biosynthesis. Barreteau H FEMS microbiology reviews 2008 Mar, PMID 18266853